Source: MetaCyc pathway diagram

Processes:
1. 2 O2 + arachidonate + A(H2) => H2O + prostaglandin-H2 + A
   catalysed by: COX-1 [membrane]; COX-2 [membrane]
2. prostaglandin-H2 => thromboxane A2
   catalysed by: TXS [membrane]
3. prostaglandin-H2 => prostaglandin E2
   catalysed by: prostaglandin E synthase 2 truncated form; cPGES; prostaglandin E synthase [membrane]
4. prostaglandin-H2 => prostaglandin I2
   catalysed by: prostacyclin synthase [membrane]
5. prostaglandin-H2 => prostaglandin D2
   catalysed by: PGDS [membrane]; H-PGDS [cytoplasm]

Pathway name: C20 prostanoid biosynthesis

Identifier: PWY66-374
